Type: protein
Organism: Homo sapiens

Curated causal relations that act on it:
1. GSK3B (Glycogen synthase kinase-3 beta) up-regulates the activity of [this protein] by phosphorylation at Ser300 (RHRDNRRsPSLERSY), Ser302 (RDNRRSPsLERSYKK).
  Evidence (PMID 25699712; in vitro): Our findings suggest that phosphorylation of [this protein] at multiple sites including S300 promotes its translocation to the cytoplasm. Interestingly, GSK3beta can phosphorylate [this protein] at S300 and S302 in vitro. This has been reported to promote the nuclear localization of [this protein] under basal condition (Tang et al., 2011). Thus, it appears that phosphorylation of S300 by GSK3beta and p38 MAPK is involved in opposing processes.
2. p38 (protein family: MAPK13, MAPK12, MAPK11, MAPK14) down-regulates the activity of [this protein] by phosphorylation at Ser300 (RHRDNRRsPSLERSY).
  Evidence (PMID 25699712; Homo sapiens, HEK-293 cell): Our findings suggest that phosphorylation of [this protein] at multiple sites including S300 promotes its translocation to the cytoplasm. Interestingly, GSK3beta can phosphorylate [this protein] at S300 and S302 in vitro. This has been reported to promote the nuclear localization of [this protein] under basal condition (Tang et al., 2011). Thus, it appears that phosphorylation of S300 by GSK3beta and p38 MAPK is involved in opposing processes.

Regulated entity: DROSHA
Identifier: Q9NRR4
Protein name: Ribonuclease 3